Pathway: L-methionine biosynthesis via de novo pathway
Organism: Shewanella frigidimarina (strain NCIMB 400)

Class: Amino-acid biosynthesis

Sub-pathway: O-succinyl-L-homoserine from L-homoserine
Step 1 of 1: Homoserine O-succinyltransferase, gene metAS (Sfri_1336), UniProt Q084X6, EC 2.3.1.46
  L-homoserine + succinyl-CoA = O-succinyl-L-homoserine + CoA [RHEA:22008]
  Location: Cytoplasm
  Evidence for the pathway: by sequence model
